Ifnab
Organism: Mus musculus

Receptors in cell-cell communication lists:
- Ifnar1+Ifnar2: listed by CellChatDB v2; IFN-I signalling; secreted signaling; KEGG: mmu04060